Pathway figure: Astragalus-mediated inhibition of tumor growth
Paper: Tailoring traditional Chinese medicine in cancer therapy. Shuiquan Li, et al. Mol Cancer. 2025;24(NA). PMC11749133, F3
Automatic matches of the figure's words to Homo sapiens gene names (unchecked): EREG, RAB27A, CTNNB1, FAS, KLF2

Caption: Mechanism of Astragalus-mediated inhibition of tumor growth. The anti-tumor active ingredients of Astragalus are Astragalus Polysacharin and Astragaloside. They exert a diverse range of anti-tumor effects by directly targeting tumor signaling pathways, such as HIF-1α, Nrf2, or modulating the surrounding components, including immune cells and vascular growth. Moreover, Astragalus polysacharin regulate central nerve system to mitigate chemotherapy induced fatigue and insomnia
